EC 2.4.1.368: oleanolate 3-O-glucosyltransferase (BRENDA)
Synonyms: UDP-glycosyltransferase, UGT73C10, UGT73C11
BRENDA pathways: ginsenoside metabolism
MetaCyc pathways: ginsenosides biosynthesis

Liu, X.; Zhang, L.; Feng, X.; Lv, B.; Li, C. Biosynthesis of glycyrrhetinic acid-3-O-monoglucose using glycosyltransferase UGT73C11 from Barbarea vulgaris (2017), Ind. Eng. Chem. Res., 56, 14949-14958 .
Organisms: Barbarea vulgaris
Protein: UGT73C11 (K4GGT4)
Substrates and products: no activity with UDP-glucuronic acid; UDP-alpha-D-glucose + glycyrrhetinic acid => UDP + glycyrrhetinic acid 3-O-beta-monoglucose (the highest conversion is found at the substrate molar ratio UDP-alpha-D-glucose/glycyrrhetinate of 5:1 with 98% conversion after 6 h)
Metals and ions: Mg2+ (about 110% activity at 5 mM); not influenced by Ba2+, Ni2+, Mn2+, and Ca2+
Inhibitors (-): Co2+ (about 68% residual activity at 5 mM); Cu2+ (complete inhibition at 5 mM); Fe2+ (about 85% residual activity at 5 mM); not inhibited by EDTA; Zn2+ (about 22% residual activity at 5 mM)
KM: 0.104 mM for glycyrrhetinic acid (at pH 7.4 and 37°C); 0.486 mM for UDP-alpha-D-glucose (at pH 7.4 and 37°C)
kcat: 0.091 s-1 for glycyrrhetinic acid (at pH 7.4 and 37°C); 0.102 s-1 for UDP-alpha-D-glucose (at pH 7.4 and 37°C)
kcat/KM: 0.215 mM-1 s-1 for UDP-alpha-D-glucose (at pH 7.4 and 37°C); 0.873 mM-1 s-1 for glycyrrhetinic acid (at pH 7.4 and 37°C)
Subunits: x * 62000, SDS-PAGE
pH optimum: 7
pH range: 6-8 (more than 60% activity between pH 6.0 and 8.0)
Temperature optimum: 40 °C
Temperature range: 25-45 °C (more than 50% activity between 25 and 45°C)
Cloning: expressed in Escherichia coli BL21(DE3) cells
Purification: Ni-NTA column chromatography
Names used: UGT73C11

Augustin, J.M.; Drok, S.; Shinoda, T.; Sanmiya, K.; Nielsen, J.K.; Khakimov, B.; Olsen, C.E.; Hansen, E.H.; Kuzina, V.; Ekstrom, C.T.; Hauser, T.; Bak, S. UDP-glycosyltransferases from the UGT73C subfamily in Barbarea vulgaris catalyze sapogenin 3-O-glucosylation in saponin-mediated insect resistance (2012), Plant Physiol., 160, 1881-1895 .
Organisms: Barbarea vulgaris
Protein: UGT73C10 (K4GKX2) (Barbarea vulgaris subsp. arcuata)
Natural substrates and products: UDP-alpha-D-glucose + oleanolate -> UDP + oleanolate 3-O-beta-D-glucoside (the enzyme specifically glucosylates oleanoate at the C3 position)
Substrates and products: the enzyme shows weak activity toward quercetin and kaempferol at 0.1 mM concentration, while at 0.01 mM no activity detected
Cloning: expressed in Escherichia coli XJb(DE3) cells
Names used: UDP-glycosyltransferase; UGT73C10